16S rRNA (adenine(1408)-N(1))-methyltransferase (gene KAMB, UniProt P25920, HMDBP12622); also called 16S rRNA m1A1408 methyltransferase, Kanamycin-apramycin resistance methylase

Organism: Streptoalloteichus tenebrarius
EC: 2.1.1.180
Specific function: Specifically methylates the N(1) position of adenine 1408 in 16S rRNA. Confers resistance to various aminoglycosides, including kanamycin, neomycin and apramycin.
Domains: Methyltransf_4 (PF02390)

Associated metabolites:
Apramycin

Gene Ontology:
Biological process: response to antibiotic
Molecular function: tRNA (guanine-N7-)-methyltransferase activity

References:
PMID 1840536, PMID 19589804, PMID 20667473, PMID 20639535